Caption: The left side of panel (a) depicts the three main regulatory pathways (DegS–DegU, Spo0A phosphorelay, and ComP–ComA from left to right, respectively) affected by Rap proteins. The right side of panel (a) indicates the Rap–Phr pathway, where processed and secreted Phr acts as a quorum sensing signal, which after uptake inhibits the function of the corresponding Rap proteins. T-ended lines depict inhibition, black arrows indicate activation, blue arrows symbolize transcription and translation. Panel (b) represents the main steps of the competition experiment performed in this study; created with Biorender.com.
Paper: Impact of Rap-Phr system abundance on adaptation of Bacillus subtilis. Ramses Gallegos-Monterrosa, et al. Commun Biol. 2021;4:468. PMC8044106, F1
Pathway figure: Rap–Phr systems, Rap-influenced global regulatory pathways, and the experimental setup
